RRP5 (SGD:S000004842)
Organism: Saccharomyces cerevisiae S288C
Type: Gene Ontology causal activity model

Annotated activities:
- RRP5 has U3 snoRNA binding [PMID 24239293]
- RRP5 has box C/D sno(s)RNA binding; input SNR128 [PMID 24239293]
- RRP5 has box H/ACA snoRNA binding; input SNR10 [PMID 24239293]
- RRP5 has box H/ACA snoRNA binding; input SNR30 [PMID 24239293]
- RRP5 has mRNA binding [PMID 23222640]
- RRP5 acts in endonucleolytic cleavage in ITS1 to separate SSU-rRNA from 5.8S rRNA and LSU-rRNA from tricistronic rRNA transcript (SSU-rRNA, 5.8S rRNA, LSU-rRNA) [PMID 8896463]
- RRP5 acts in endonucleolytic cleavage in ITS1 upstream of 5.8S rRNA from tricistronic rRNA transcript (SSU-rRNA, 5.8S rRNA, LSU-rRNA) [PMID 8896463]
- RRP5 acts in 90S preribosome assembly [PMID 24239293]
- RRP5 acts in endonucleolytic cleavage in 5'-ETS of tricistronic rRNA transcript (SSU-rRNA, 5.8S rRNA, LSU-rRNA) [PMID 8896463]
- RRP5 acts in maturation of SSU-rRNA [PMID 23630256]
- RRP5 acts in endonucleolytic cleavage to generate mature 5'-end of SSU-rRNA from (SSU-rRNA, 5.8S rRNA, LSU-rRNA) [PMID 8896463]
- RRP5 has poly(U) RNA binding [PMID 16428605]
- RRP5 has rRNA primary transcript binding [PMID 24239293]
- RRP5 has snoRNA binding; input NME1 [PMID 24239293]
Other statements:
- RRP5 (located in nucleolus) [PMID 8896463]
- RRP5 (part of 90S preribosome) [PMID 12150911]
- RRP5 (part of small-subunit processome) [PMID 12068309]